Type: synthetic organic

Targets:
- EP4 receptor [PTGER4] (antagonist; pKi 9.2; human; PMID 20163116)
- EP4 receptor [PTGER4] (antagonist, selective; pIC50 7.2; human; PMID 20423341)

Ligand: ER819762